Kif27: innate immunity interactions
Curated in InnateDB. Organism: Mus musculus.

- Kif27 interacts with Irf8 (physical association; Kif27 dna). chromatin immunoprecipitation array, macrophage, ascites, PMID 21731497